# neurexin
KEGG ortholog K07377
Symbol: NRXN

Pathways
  Cell adhesion molecules (map04514)

Diseases
  Pitt-Hopkins syndrome (H00756)
  Schizophrenia (H01649)

Functional classification
  KEGG Orthology (KO) > Brite Hierarchies > Protein families: genetic information processing > Membrane trafficking
  Membrane trafficking > Exocytosis > Calcium ion-dependent exocytosis > Others

Genes in model organisms
  Homo sapiens (human): NRXN3, NRXN1, NRXN2
  Mus musculus (house mouse): Nrxn1, Nrxn2, Nrxn3
  Drosophila melanogaster (fruit fly): Nrx-1
  Rattus norvegicus (rat): Nrxn3, Nrxn2, Nrxn1
  Danio rerio (zebrafish): nrxn2a, nrxn2b, nrxn3a, nrxn1a, nrxn3b

References
  Kim HG et al. Disruption of neurexin 1 associated with autism spectrum disorder. Am J Hum Genet 82:199-207 (2008) doi:10.1016/j.ajhg.2007.09.011
